MRPL12: innate immunity interactions
Curated in InnateDB. Organism: Homo sapiens.

ADRB2 interacts with MRPL12 (physical association). coimmunoprecipitation, epithelial cell, embryonic kidney cell line, PMID 23798571; affinity chromatography technology, PMID 23798571